TAF4B (TATA-box binding protein associated factor 4b)
Homo sapiens, CollecTRI2

Regulator class: candidate transcription cofactor
Content: signed links from curated resources and from text mining of abstracts (ExTRI2); counts in brackets are statements of an increase or a decrease

Activated targets (7):
- DAZL (deleted in azoospermia like): ExTRI2; PMID 27341508
- FIGLA (folliculogenesis specific bHLH transcription factor): ExTRI2; PMID 27341508
- JUN (Jun proto-oncogene, AP-1 transcription factor subunit): ExTRI2 (2 up, 0 down); PMID 16473943
- MOV10L1 (Mov10 like RNA helicase 1): ExTRI2; PMID 19684329
- NOBOX (NOBOX oogenesis homeobox): ExTRI2; PMID 27341508
- SMC1B (structural maintenance of chromosomes 1B): ExTRI2; PMID 19684329
- STRA8 (stimulated by retinoic acid 8): ExTRI2; PMID 27341508

Repressed targets (1):
- RUNX2 (RUNX family transcription factor 2): ExTRI2; PMID 19959467

Targets with no sign in the literature, given a positive sign by the database's default rules (9):
- ITGA6 (integrin subunit alpha 6): ExTRI2; PMID 20353996
- RELA (RELA proto-oncogene, NF-kB subunit): ExTRI2; PMID 10849440
- SOHLH2 (spermatogenesis and oogenesis specific basic helix-loop-helix 2): ExTRI2; PMID 23350932
- STAG3 (STAG3 cohesin complex component): ExTRI2; PMID 27341508
- SYCP3 (synaptonemal complex protein 3): ExTRI2; PMID 27341508
- TGFA (transforming growth factor alpha): ExTRI2; PMID 34322376
- TNFAIP3 (TNF alpha induced protein 3): ExTRI2; PMID 10849440
- YBX2 (Y-box binding protein 2): ExTRI2; PMID 27341508
- ZNF628 (zinc finger protein 628): ExTRI2; PMID 31932482
